Possible Homo sapiens genes, matched automatically to the figure's text: PTPRF, LYST, SLC47A1, JTB, SLC47A2

Caption: CHS, chalcone synthase; CHI, chalcone isomerase; F3H, flavanone 3-hydroxylase; FLS, flavonol synthase; DFR, dihydroflavonol 4-reductase; ANS, anthocyanidin synthase; ANR, anthocyanidin reductase; MATE1, multidrug and toxin extrusion transporter; UGT, UDP-glucose: flavonoid glycosyltransferase; TT8, transparent testa 8. Genes significantly regulated by CsMYB5-1 were bold.
Paper: Ectopic expression of tea MYB genes alter spatial flavonoid accumulation in alfalfa (Medicago sativa). Guangshun Zheng, et al. PLoS One. 2019;14(7):e0218336. PMC6605665, Fig 3
Pathway figure: Ectopic expression of tea MYB genes alter spatial flavonoid accumulation in alfalfa (Medicago sativa)
